Relations of Homo sapiens LINC01391 in Comparative Toxicogenomics Database, through Pathway Commons
Pathway Commons computed the links between genes from records about chemicals. Many just mean that two genes share a chemical or a treatment in the cited papers.

LINC01391 controls expression of FOXL2 [PMID 33656867].
LINC01391 is affected by Lactic Acid [PMID 30851411]; hydroxyl [PMID 33656867].